Equation: 3-demethylubiquinol-7 + S-adenosyl-L-methionine = ubiquinol-7 + S-adenosyl-L-homocysteine + H(+)
Left side:
- 3-demethylubiquinol-7: CHEBI:84431; formula C43H66O4, charge 0; SMILES COc1c(O)c(O)c(C)c(C/C=C(\C)CC/C=C(\C)CC/C=C(\C)CC/C=C(\C)CC/C=C(\C)CC/C=C(\C)CCC=C(C)C)c1O
- S-adenosyl-L-methionine [S-adenosyl-L-methionine zwitterion]: CHEBI:59789; formula C15H23N6O5S, charge 1; SMILES C[S+](CC[C@H]([NH3+])C(=O)[O-])C[C@H]1O[C@@H](n2cnc3c(N)ncnc32)[C@H](O)[C@@H]1O
Right side:
- ubiquinol-7: CHEBI:84432; formula C44H68O4, charge 0; SMILES COc1c(O)c(C)c(C/C=C(\C)CC/C=C(\C)CC/C=C(\C)CC/C=C(\C)CC/C=C(\C)CC/C=C(\C)CCC=C(C)C)c(O)c1OC
- S-adenosyl-L-homocysteine [S-adenosyl-L-homocysteine zwitterion]: CHEBI:57856; formula C14H20N6O5S, charge 0; SMILES Nc1ncnc2c1ncn2[C@@H]1O[C@H](CSCC[C@H]([NH3+])C(=O)[O-])[C@@H](O)[C@H]1O
- H(+) [hydron]: CHEBI:15378; formula H, charge 1; SMILES [H+]
Reaction SMILES (left to right): COC1=C(O)C(O)=C(C)C(C/C=C(\C)CC/C=C(\C)CC/C=C(\C)CC/C=C(\C)CC/C=C(\C)CC/C=C(\C)CCC=C(C)C)=C1O.C[S+](CC[C@H]([NH3+])C(=O)[O-])C[C@H]1O[C@@H](N2C=NC3=C2N=CN=C3N)[C@H](O)[C@@H]1O>>COC1=C(O)C(C)=C(C/C=C(\C)CC/C=C(\C)CC/C=C(\C)CC/C=C(\C)CC/C=C(\C)CC/C=C(\C)CCC=C(C)C)C(O)=C1OC.NC1=NC=NC2=C1N=CN2[C@@H]1O[C@H](CSCC[C@H]([NH3+])C(=O)[O-])[C@@H](O)[C@H]1O.[H+]
Status: approved, chemically balanced.
Specific form of: a 3-demethylubiquinol + S-adenosyl-L-methionine = a ubiquinol + S-adenosyl-L-homocysteine + H(+) (RHEA:44380)

Enzyme classification: EC 2.1.1.64, 3-demethylubiquinol 3-O-methyltransferase
Gene Ontology function: GO:0061542 3-demethylubiquinol 3-O-methyltransferase activity
Cross-references: MetaCyc RXN-9229
Rhea entry RHEA:44404.
